Pathway figure: Bone morphogenetic protein (BMP) signaling pathway
Paper: Bone Morphogenetic Proteins in Vascular Homeostasis and Disease. Marie-José Goumans, et al. Cold Spring Harb Perspect Biol. 2018 Feb;10(2):a031989. PMC5793761, F1
Text mining of the figure suggests these Homo sapiens genes: MGP, BMPER, LRP1, BAMBI, SMAD5, SMAD1, SMAD6, SMAD7, SMURF2, SMURF1, SMAD4

Caption: Bone morphogenetic protein (BMP) signaling pathway. Schematic representation of the BMP signaling pathway. BMPs interact with specific type I and type II receptors to form a heterotetrameric complex. Complex formation and ligand binding can be potentiated by a coreceptor—that is, endoglin, betaglycan, lipoprotein receptor-related protein 1 (LRP-1), or repulsive guidance molecule (RGM). After complex formation, the type II receptor phosphorylates the type I receptor, which then carboxy-terminally phosphorylates Smad1, Smad5, and Smad8 (canonical BMP signaling). Phosphorylated Smads propagate the signal via complex formation with Smad4, translocation into the nucleus, and regulation of the expression of target genes. Besides Smad-dependent signaling, BMPs can also transduce signals by mitogen-activated proteins kinases (MAPKs) (noncanonical BMP signaling). Canonical BMP signaling is intracellularly inhibited by inhibitory Smads—that is, Smad6 and/or Smad7, E3 ubiquitin ligases, such as Smurf1 or Smurf2, or phosphatases (PPA1α). BMPs are extracellularly inhibited from binding to the receptor complex by secreted inhibitors, like noggin, matrix Gla protein (MGP), and the decoy receptor BAMBI. BMP signaling can be extracellularly stimulated or inhibited by BMPER.
